Organism: Escherichia coli K-12 MG1655
EC: 2.8.1.13
Location: Cytoplasm
General function: Involved in sulfurtransferase activity
Specific function: Catalyzes the 2-thiolation of uridine at the wobble position (U34) of tRNA(Lys), tRNA(Glu) and tRNA(Gln), leading to the formation of s(2)U34, the first step of tRNA-mnm(5)s(2)U34 synthesis. Sulfur is provided by iscS, via a sulfur-relay system. Binds ATP and its substrate tRNAs

Reactions:
a tRNA uridine34 + a [TusE sulfur carrier protein]-S-sulfanylcysteine + Adenosine triphosphate => a tRNA 2-thiouridine34 + a [TusE sulfur carrier protein]-L-cysteine + Adenosine monophosphate + Pyrophosphate

Metabolites:
Adenosine monophosphate; Adenosine triphosphate; Pyrophosphate

Gene Ontology:
Component: cell part; cytoplasm; intracellular part
Function: catalytic activity; transferase activity
Process: cellular macromolecule metabolic process; macromolecule metabolic process; metabolic process; ncRNA metabolic process; RNA metabolic process; tRNA metabolic process; tRNA processing

References:
PMID 9278503, PMID 8969519, PMID 16738553, PMID 1729205, PMID 16387657, PMID 12549933, PMID 16582487, PMID 16871210, PMID 8905232, PMID 3881393

Protein: tRNA-specific 2-thiouridylase mnmA (mnmA, b1133, UniProt P25745)